HLA-DMB: pathway-derived functional interactions
Reactome functional interaction network. Organism: Homo sapiens.

- HLA-DMB is functionally linked, without direction, to [same complex, shared input] HLA-DPA1, HLA-DPB1, HLA-DQA1, HLA-DQA2, HLA-DQB1, HLA-DQB2, HLA-DRA, HLA-DRB1, HLA-DRB3, HLA-DRB4, HLA-DRB5.
- HLA-DMB is functionally linked, without direction, to [same complex] HLA-DMA, HLA-DOA, HLA-DOB.
- HLA-DMB is functionally linked, without direction, to [shared input] CD74.